# 1-Hydroxyalkyl-sn-glycerol <=> Aldehyde + Glycerol
KEGG reaction R08372

[Equation]
1-Hydroxyalkyl-sn-glycerol <=> Aldehyde + Glycerol

[Compounds]
Aldehyde (C00071, CHOR)
Glycerol (C00116, C3H8O3)
1-Hydroxyalkyl-sn-glycerol (C03658, C4H9O4R)

[Substrate-product pairs]
Glycerol / 1-Hydroxyalkyl-sn-glycerol (RC00500)
Aldehyde / 1-Hydroxyalkyl-sn-glycerol (RC02129)

[Comment]
spontaneous (following R12593)

[Cross-references]
RHEA: 36262
